Trichothecene biosynthesis in Stachybotrys chartarum (Toxic black mold) (Stilbospora chartarum)

Class: Sesquiterpene biosynthesis

Member: Trichodiene synthase, gene TRI5, UniProt O59947, EC 4.2.3.6
  (2E,6E)-farnesyl diphosphate = trichodiene + diphosphate [RHEA:12052]
